Muc1
Organism: Mus musculus
Protein name: Mucin-1

Receptors in cell-cell communication lists:
Icam1 (Intercellular adhesion molecule 1): listed by ConnectomeDB2025; inferred from the human pair; PMID 22866263
Siglece (Sialic acid-binding Ig-like lectin 12): listed by ConnectomeDB2025; inferred from the human pair; PMID 27595232